# compound R-(-)-5f [PMID: 22607879]
Type: synthetic organic

Targets:
- FPR1 [FPR1] (agonist, full agonist; pEC50 6.0; human; PMID 22607879)
- FPR2 [FPR2] (agonist, full agonist; pEC50 6.3; human; PMID 22607879)